EC 2.8.3.15: succinyl-CoA:(R)-benzylsuccinate CoA-transferase

Reaction catalysed:
- (R)-2-benzylsuccinate + succinyl-CoA = (R)-2-benzylsuccinyl-CoA + succinate
Other names: benzylsuccinate CoA-transferase
Comments:
- Involved in anaerobic catabolism of toluene and is a strictly toluene-induced enzyme that catalyzes the reversible regio- and enantio-selective synthesis of (R)-2-benzylsuccinyl-CoA.
- The enzyme from Thauera aromatica is inactive when (R)-benzylsuccinate is replaced by (S)-benzylsuccinate.
Class: Transferases (EC 2.-.-.-) > Transferring sulfur-containing groups (EC 2.8.-.-) > CoA-transferases (EC 2.8.3.-)
Rhea reactions: (R)-2-benzylsuccinate + succinyl-CoA = (R)-2-benzylsuccinyl-CoA + succinate (RHEA:16469)
Pathways recorded on its proteins:
- Xenobiotic degradation; toluene degradation (2)

Swiss-Prot proteins (2 in 1 organisms):
- Thauera aromatica: bbsE (Q9KJF0), bbsF (Q9KJE9)
